KRT19: innate immunity interactions
Curated in InnateDB. Organism: Homo sapiens.

EED interacts with KRT19 (physical association). anti bait coimmunoprecipitation, epithelial cell, prostate gland, PMID 24457600; affinity chromatography technology, PMID 24457600